Pathway: pentose phosphate pathway
Organism: Encephalitozoon cuniculi (strain GB-M1) (Microsporidian parasite)

Class: Carbohydrate degradation

Sub-pathway: D-ribulose 5-phosphate from D-glucose 6-phosphate (oxidative stage)
Step 1 of 3: Glucose-6-phosphate 1-dehydrogenase, gene ZWF1 (ECU08_1850), UniProt Q8SR89, EC 1.1.1.49
  D-glucose 6-phosphate + NADP(+) = 6-phospho-D-glucono-1,5-lactone + NADPH + H(+) [RHEA:15841]
  Function: Catalyzes the rate-limiting step of the oxidative pentose-phosphate pathway, which represents a route for the dissimilation of carbohydrates besides glycolysis. The main function of this enzyme is to provide reducing power (NADPH) and pentose phosphates for fatty acid and nucleic acid synthesis (By similarity).
  Evidence for the pathway: curator inference

Sub-pathway: D-xylulose 5-phosphate from D-ribulose 5-phosphate (non-oxidative stage)
Step 1 of 1: Ribulose-phosphate 3-epimerase, gene RPE1 (ECU06_1040), UniProt Q8SRP6, EC 5.1.3.1
  D-ribulose 5-phosphate = D-xylulose 5-phosphate [RHEA:13677]
  Cofactors: Co(2+), Fe(2+), Mn(2+), Zn(2+)
  Function: Catalyzes the reversible epimerization of D-ribulose 5-phosphate to D-xylulose 5-phosphate.
